Blood group A antigen type 2 biosynthesis
KEGG network element N01667, Homo sapiens
Type: Reference

Definition
TypeIIH -- ABO*A -> TypeIIA

Steps
(1) TypeIIH (IV2Fuc-nLc4Cer) is converted or moved to TypeIIA (Type II A antigen) by ABO*A (ABO*).

Variants
28v1 (ABO*A)  ABO A allele

Metabolites
IV2Fuc-nLc4Cer (G00055)
Type II A antigen (G00054)

Genes
ABO; ABO, alpha 1-3-N-acetylgalactosaminyltransferase and alpha 1-3-galactosyltransferase (GeneID 28)

Network maps
Blood group carbohydrate antigen biosynthesis (nt06035)

Pathways
Glycosphingolipid biosynthesis - lacto and neolacto series (hsa00601)

References
Jajosky RP et al. ABO blood group antigens and differential glycan expression: Perspective on the evolution of common human enzyme deficiencies. iScience 26:105798 (2023) PMID:36691627
Hosoi E. Biological and clinical aspects of ABO blood group system. J Med Invest 55:174-82 (2008) PMID:18797129
